Variant: B3GALNT1 P+ allele
KEGG variant 8706v1, Homo sapiens
Type: 
Gene: B3GALNT1  beta-1,3-N-acetylgalactosaminyltransferase 1 (Globoside blood group)

## Variations
- polymorphism; OmimVar: 603094

## Networks
- Blood group carbohydrate antigen biosynthesis (nt06035)

## References
- Amado M et al. A family of human beta3-galactosyltransferases. Characterization of four members of a UDP-galactose:beta-N-acetyl-glucosamine/beta-nacetyl-galactosamine beta-1,3-galactosyltransferase family. J Biol Chem 273:12770-8 (1998) PMID:9582303
- Okajima T et al. Expression cloning of human globoside synthase cDNAs. Identification of beta 3Gal-T3 as UDP-N-acetylgalactosamine:globotriaosylceramide beta 1,3-N-acetylgalactosaminyltransferase. J Biol Chem 275:40498-503 (2000) doi:10.1074/jbc.M006902200
